BglR2 regulon
Caulobacter segnis ATCC 21756, RegPrecise 3

Biological process: Beta-glucosides utilization
Effector: Beta-glucoside; Glucose
Regulator family: LacI
Regulator locus tag: Cseg_3735
Regulog: BglR2 - Caulobacterales
Regulator type: Transcription factor
Regulation mode: repressor
Size: 8 genes in 3 operons
Method: comparative genomics reconstruction; positions are relative to the first gene's start codon

Regulated operons:
- omp(Bgl)2-thl2-thl3. Site: CAATGACAACGTTGACATTC at -270 (score 6.1). Genes: omp(Bgl)2 (Cseg_3734): TonB-dependent uoter membrane transporter for beta-glucosides; thl2 (Cseg_3733): tryptophan halogenase, putative; thl3 (Cseg_3732): tryptophan halogenase, putative.
- bglR2-bglX2. Site: GAATGTCAACGTTGTCATTG at -409 (score 6.1). Genes: bglR2 (Cseg_3735): Transcriptional regulator of beta-glucoside utilization, LacI family; bglX2 (Cseg_3736): Beta-glucosidase (EC 3.2.1.21).
- glcT-Cseg_1233-bglX3. Site: GGTTGACAACGTTGTCACGC at -123 (score 5.8). Genes: glcT (Cseg_1232): Predicted glucose transporter in beta-glucoside utilization gene cluster; Cseg_1233: sodium:dicarboxylate symporter family protein; bglX3 (Cseg_1234): Beta-glucosidase (EC 3.2.1.21).
